PLIN4 (Homo sapiens): relations recorded in Comparative Toxicogenomics Database
Pathway Commons computed the links between genes from records about chemicals. Many just mean that two genes share a chemical or a treatment in the cited papers.

PLIN4 has its expression controlled by MIR26A1 [PMID 30402207]; PPARA [PMID 19710929]; TGFB1 [PMID 30165855].
PLIN4 is affected by 17beta-estradiol [PMID 19484750, 30165855, 31614463]; 4,4'-sulfonyldiphenol [PMID 27685785, 34186270]; Aflatoxin B2 alpha [PMID 30157460]; BKM120 [PMID 36139627]; Bisphenol B [PMID 34186270]; Copper [PMID 20971185]; Muraglitazar [PMID 24534255]; Resveratrol [PMID 23557933]; Rosiglitazone [PMID 24534255, 25572481]; Tesaglitazar [PMID 24534255]; aristolochic acid A [PMID 33212167]; benzo[a]pyrene [PMID 27901495, 30157460]; bezafibrate [PMID 24534255]; bisphenol A [PMID 34186270]; bisphenol F [PMID 34186270]; cadmium atom [PMID 35301059]; cisplatin [PMID 27392435]; dicrotophos [PMID 28302478]; doxorubicin [PMID 29803840]; ethylparaben [PMID 37690743]; fenofibrate [PMID 25572481]; nickel atom [PMID 25583101]; oleic acid [PMID 24534255]; ozone [PMID 35430440]; perfluorononanoic acid [PMID 32588087].
PLIN4 is affected by perfluorooctane-1-sulfonic acid [PMID 32588087, 36864359]; perfluorooctanoic acid [PMID 32588087]; pirinixic acid [PMID 19710929]; propanal [PMID 26079696]; ribonucleotide; rotenone [PMID 29955902]; sotorasib [PMID 36139627]; trametinib [PMID 36139627]; troglitazone [PMID 12732648, 24534255, 25572481]; urethane [PMID 28818685].